A human signalling or metabolic network element (an asterisk marks a variant)

[Definition]
(EIF2AK1,EIF2AK2,EIF2AK3,EIF2AK4) -- (EIF2S1+Pi) -| EIF2B

[Steps]
Step 1: (EIF2AK1,EIF2AK2,EIF2AK3,EIF2AK4) binds (EIF2S1+Pi) (EIF2S1+Orthophosphate).
Step 2: (EIF2S1+Pi) inhibits EIF2B (EIF2B1+EIF2B2+EIF2B3+EIF2B4+EIF2B5).

[Metabolites]
Orthophosphate (C00009)

[Genes]
EIF2AK1; eukaryotic translation initiation factor 2-alpha kinase 1 isoform a (GeneID 27102)
EIF2AK2; interferon-induced, double-stranded RNA-activated protein kinase isoform a (GeneID 5610)
EIF2AK3; eukaryotic translation initiation factor 2-alpha kinase 3 isoform 1 precursor (GeneID 9451)
EIF2AK4; eIF-2-alpha kinase GCN2 (GeneID 440275)
EIF2S1; eukaryotic translation initiation factor 2 subunit 1 (GeneID 1965)
EIF2B1; translation initiation factor eIF2B subunit alpha (GeneID 1967)
EIF2B2; translation initiation factor eIF2B subunit beta (GeneID 8892)
EIF2B3; translation initiation factor eIF2B subunit gamma isoform 1 (GeneID 8891)
EIF2B4; translation initiation factor eIF2B subunit delta isoform 2 (GeneID 8890)
EIF2B5; translation initiation factor eIF2B subunit epsilon (GeneID 8893)

Name of this network: EIF2B inhibition by phosphorylation of eIF2alpha
KEGG network element N02047, Homo sapiens
Type: Reference

[Network maps]
Integrated stress response (ISR) signaling pathway (nt06552)

[Pathways]
Integrated stress response (ISR) signaling pathway (hsa04156)

[References]
Marintchev A and Ito T. eIF2B and the Integrated Stress Response: A Structural and Mechanistic View. Biochemistry 59:1299-1308 (2020) doi:10.1021/acs.biochem.0c00132
Gordiyenko Y et al. Structural basis for the inhibition of translation through eIF2alpha phosphorylation. Nat Commun 10:2640 (2019) doi:10.1038/s41467-019-10606-1
